Regulog: MhqR - Bacillales
Species: Bacillales
Database: RegPrecise 3
Biological process: 2-Methylhydroquinone and catechol resistance
Regulator family: MarR
Regulator type: Transcription factor
Regulation mode: repressor
Genomes: Bacillus clausii KSM-K16 (3 genes); Oceanobacillus iheyensis HTE831 (3 genes); Bacillus subtilis subsp. subtilis str. 168 (7 genes); Bacillus cereus ATCC 14579 (6 genes); Geobacillus kaustophilus HTA426 (1 genes); Bacillus licheniformis DSM 13 (6 genes); Bacillus pumilus SAFR-032 (5 genes); Paenibacillus sp. JDR-2 (4 genes); Bacillus amyloliquefaciens FZB42 (7 genes); Anoxybacillus flavithermus WK1 (3 genes)
Most common sites: TATCTCGAATTCGAGATA, TATCTCGAAATCGAGATA, TATCTTGAAATCGAGATA, AATCTCGAATTCGAGATA, AATTTCTAATTCGAGATG, TATATTAAATTCGAGATA

Regulated gene orthologs, most conserved first:
- mhqO (Lactoylglutathione lyase): 8 of 10 genomes (ABC4022, OB2142, BSU05490, BC3643, BLi02024, BPUM_3715, Pjdr2_5974, RBAM_002880)
- mhqD (Carboxylesterase (EC 3.1.1.1)): 7 of 10 genomes (OB0444, BSU19560, BC3642, BLi02276, BPUM_3714, Pjdr2_5973, RBAM_019320)
- mhqR (Transcriptional regulator of thiol stress resistance, MarR family): 6 of 10 genomes (ABC0738, OB0445, BC3128, BLi02022, Pjdr2_5975, Aflv_1578)
- ywrF (Flavin reductase domain protein FMN-binding): 5 of 10 genomes (ABC0534, BC5322, BLi02025, BPUM_3713, Pjdr2_5972)
- azoR2 (FMN-dependent NADH-azoreductase): 4 of 10 genomes (BSU33540, BC2194, BPUM_0385, RBAM_030720)
- mhqA (Lactoylglutathione lyase): 4 of 10 genomes (BSU12870, BLi01388, BPUM_1180, RBAM_012720)
- mhqN (Oxygen-insensitive NAD(P)H nitroreductase (EC 1.-.-.-) / Dihydropteridine reductase (EC 1.5.1.34)): 3 of 10 genomes (BSU05480, BLi02023, RBAM_002870)
- mhqP (Putative membrane bound oxidoreductase): 3 of 10 genomes (BSU05500, RBAM_002890, Aflv_1579)
- Aflv_1580 (Pirin-like protein): 3 of 10 genomes (BC5037, GK3094, Aflv_1580)
- mhqE (Glyoxalase/bleomycin resistance protein/dioxygenase): 2 of 10 genomes (BSU19570, RBAM_019330)
